MNXR164530: reaction in the MetaNetX namespace

Reaction: 3,17-didehydrostemmadenine = 17-dehydropreakuammicine
Mass and charge balanced.
Compounds:
- 3,17-didehydrostemmadenine (MNXM746789; chebi:142668), C21H23N2O3, charge 1, SMILES C/C=C1/C[N+]2=CC[C@@H]1[C@](C=O)(C(=O)OC)C1=C(CC2)C2=C(C=CC=C2)N1
- 17-dehydropreakuammicine (MNXM819155; chebi:230469), C21H23N2O3, charge 1, SMILES C/C=C1/C[NH+]2CC[C@@]34C(=NC5=C3C=CC=C5)[C@@](C=O)(C(=O)OC)[C@H]1C[C@H]24

The same reaction in each source database:
- KEGG R13329: 3,17-Didehydrostemmadenine <=> 17-Dehydropreakuammicine
- MetaCyc RXN-19986: intermediate I => intermediate III
- MetaCyc RXN-22113: intermediate I => dehydropreakuammicine
- Rhea 79587: 3,17-didehydrostemmadenine = 17-dehydropreakuammicine
